Curated chemical-gene interactions, Comparative Toxicogenomics Database
Organism: Homo sapiens

The compound results in increased mutagenesis of exon:
- TP53 (PMID 21550362)

Compound: Hazardous Substances (MeSH D015386)
